MNXR185329: reaction in the MetaNetX namespace

Reaction: UDP (MNXM1102128) + 1-phenyl-3-(3-C-glucosyl-2,4,6-trihydroxyphenyl)propane-1,3-dione (MNXM1364790) + 2 H(+) (MNXM1) = UDP-alpha-D-glucose (MNXM1364019) + 2,5,7-trihydroxy-2-phenyl-2,3-dihydro-4H-chromen-4-one (MNXM26602)
Mass and charge balanced.

The same reaction in each source database:
- ModelSEED rxn43720: UDP-glucose + 2,5,7-trihydroxyflavanone = UDP + 1-phenyl-3-(3-C-glucosyl-2,4,6-trihydroxyphenyl)propane-1,3-dione
